# Tepoxalin (USAN/INN)
KEGG drug D06075

Properties
  Formula: C20H20ClN3O3
  Exact mass: 385.1193
  Mol weight: 385.84

Efficacy
  Antipsoriatic

Targets
  ALOX5

Pathways of the targets
  Arachidonic acid metabolism (hsa00590)

Classification
  Target-based classification of drugs > Enzymes > Oxidoreductases (EC1) > Dioxygenases > ALOX5

Comment
  Same as: C18362

Cross-references
  CAS: 103475-41-8
  PubChem: 47207733
  ChEBI: 76277
  LigandBox: D06075
  J-GLOBAL: J357.517I
